The Trp Metabolic Pathway.The pathway shows steps between the Trp precursor chorismate and the Trp-derived phytoalexin camalexin
Nonenzymatic Lipid Peroxidation Reprograms Gene Expression and Activates Defense Markers in Arabidopsis Tocopherol-Deficient Mutants. Scott E. Sattler, et al. Plant Cell. 2006 Dec;18(12):3706-3720. PMC1785394, F6

The Trp Metabolic Pathway.The pathway shows steps between the Trp precursor chorismate and the Trp-derived phytoalexin camalexin. The names in gray denote genes encoding pathway enzymes whose expression was called increased in 3-d-old vte2 seedlings relative to wild-type seedlings (expression data; see Supplemental Table 1 online). The number of enzymatic steps between indole-3-acetaldoxime and camalexin are not known. Enzymes are phosphoribosylanthranilate transferase (PAT1, also known as TRP1; At5g17990), indole-3-glycerol-phosphate synthase (IGPS; At2g04400), Trp synthase, α subunit (TSA1, also known as TRP3; At3g54640), CYP79B2 (At4g39950), CYP79B3 (At2g22330), and PAD3 (CYP71B15; At3g26830). CPADRP, 1-(o-carboxyphenylamino)-1′-deoxyribulose-5′-phosphate; IAOx, indole-3-acetaldoxime; I3GP, indole-3-glycerol-phosphate; NPRA, N-(5-phosphoribosyl)-anthranilate.

Possible Homo sapiens genes, matched automatically to the figure's text: LY6E
